# C1x-C8x:*-*:C5x+N1x-C8x+N4x; C5x-C8x:O5x-*:C1x+C2x-C8x+C8x
KEGG reaction class RC03484 (atom-type changes at the reaction centre, the different atoms and the matched atoms)

Substrate-product pairs
4-Keto-2-undecylpyrroline / 2-Undecylpyrrole

Reactions
4-Keto-2-undecylpyrroline + NADPH + H+ <=> 2-Undecylpyrrole + NADP+ + H2O (R11663)
4-Keto-2-undecylpyrroline + NADH + H+ <=> 2-Undecylpyrrole + NAD+ + H2O (R11666)

Pathways
Prodigiosin biosynthesis (rn00333)
Metabolic pathways (rn01100)
Biosynthesis of secondary metabolites (rn01110)

Orthologs
oxidoreductase (K21793)
